Caption: UPRmtsignaling is initiated as unfolded proteins accumulate beyond the resident chaperone folding capacity. To prevent protein aggregation, unfolded or misfolded proteins are degraded to peptides by the quality control protease ClpP in the mitochondrial matrix []. HAF-1-mediated peptide efflux leads to activation of the bZip transcription factor ATFS-1 that accumulates in the nucleus. HAF-1-mediated peptide efflux is also required for the accumulation of the ubiquitin-like protein UBL-5 which complexes with the transcription factor DVE-1 []. ATFS-1 and DVE-1/UBL-5 then cooperatively induce the expression of mitochondrial chaperone genes including Hsp60 and mtHsp70 in order to restore protein homeostasis.
Paper: Signaling the Mitochondrial Unfolded Protein Response. Mark W. Pellegrino, et al. Biochim Biophys Acta. ;1833(2):410-416. PMC3393825, F2
Pathway figure: Signaling the Mitochondrial Unfolded Protein Response
